Organism: Homo sapiens

Complexes listed under this subunit:
- [this subunit] x4 [PDB; PDB:5zwk]

Subunit: Q2TU34